MNXR154972: Production of Decadienoylcarnitine

Reaction: (2E,4E)-decadienoyl-CoA + (R)-carnitine = (4S)-4-[(2E,4Z)-2,4-Decadienoyloxy]-4-(trimethylammonio)butanoate + CoA
Mass and charge balanced.

The same reaction in each source database:
- BiGG C102CPT1 (Production of Decadienoylcarnitine): Coenzyme A + Decadienoyl Carnitine = L-Carnitine + Decadienoyl Coenzyme A
